Glutaminyl-tRNA synthetase (gene QARS, UniProt Q3MHH4, BMDBP00853)

Organism: Bos taurus
Type: enzyme
EC: 6.1.1.18
General function: Translation, ribosomal structure and biogenesis
Specific function: Glutamine--tRNA ligase. Plays a critical role in brain development.

Associated metabolites
L-Glutamine

Pathways
Glutamate Metabolism (SMP0087169); Protein Synthesis: Glutamine (SMP0119389)